TMEM268 (Homo sapiens): relations recorded in Comparative Toxicogenomics Database
This database curates links between chemicals and genes. Its gene-to-gene pairs are inferred by rule, often only because both genes are linked to the same chemical, so the cited papers may not show a direct effect.

TMEM268 has its expression controlled by NOG [PMID 27188386].
TMEM268 is affected by 17beta-estradiol [PMID 20106945, 31614463]; 17beta-hydroxy-5alpha-androstan-3-one [PMID 29581250]; 2,3,7,8-tetrachlorodibenzodioxine [PMID 20106945, 21632981, 32109520]; atrazine [PMID 22378314]; benzo[a]pyrene [PMID 27901495]; bisphenol A [PMID 29275510, 34947998]; butanal [PMID 26079696]; cadmium dichloride [PMID 26472689]; carbamazepine [PMID 25979313]; cisplatin [PMID 27594783]; copper(II) sulfate [PMID 19549813]; cyclosporin A [PMID 20106945, 21632981, 25562108, 27989131]; diazinon [PMID 22964155]; dicrotophos [PMID 28302478]; dorsomorphin [PMID 27188386]; doxorubicin [PMID 29803840]; entinostat [PMID 26272509, 27188386]; methylmercury chloride [PMID 28001369]; methylparaben [PMID 31745603]; p-chloromercuribenzoic acid [PMID 26272509, 27188386]; paracetamol [PMID 26690555, 29067470, 33387578]; perfluorononanoic acid [PMID 32588087]; quercetin [PMID 21632981]; sunitinib [PMID 31533062]; trichostatin A [PMID 28542535].
TMEM268 is affected by tris(2-butoxyethyl) phosphate [PMID 29024780]; tunicamycin [PMID 29453283]; valproic acid [PMID 22083351, 25979313, 28001369]; vorinostat [PMID 22083351, 27188386].